CTSLP8 (Homo sapiens): relations recorded in Comparative Toxicogenomics Database
Pathway Commons computed the links between genes from records about chemicals. Many just mean that two genes share a chemical or a treatment in the cited papers.

CTSLP8 catalyses a step that precedes the step catalysed by A2M [PMID 25720493, 34510316]; AQP9 [PMID 9733774, 28798983, 34510316]; CBS [PMID 33180827, 34510316]; FAM66C [PMID 34418280, 34510316]; INS [PMID 25720493, 34510316]; KCND2 [PMID 34418280, 34510316]; MIR23B [PMID 34418280, 34510316]; SLC16A1 [PMID 11785685, 15804185, 25719685, 34510316].
CTSLP8 changes the state of CCL2 [PMID 34510316, 36416909]; CCL3 [PMID 34510316, 36416909]; CXCL8 [PMID 34510316, 36416909]; IL1A [PMID 23999410, 34510316]; SLC16A1 [PMID 29851333, 34510316]; TNF [PMID 34510316, 36416909].
CTSLP8 controls production of Lactic Acid [PMID 34510316].
CTSLP8 has its expression controlled by NOG [PMID 27188386].
CTSLP8 is affected by 2-deoxy-D-glucose [PMID 34510316]; dorsomorphin [PMID 27188386]; nickel atom [PMID 25583101]; rotenone [PMID 29955902]; valproic acid [PMID 23179753, 26272509, 27188386, 28001369].